Reaction: diphosphate (MNXM11) + all-trans-undecaprenyl diphosphate (MNXM1364681) = all-trans-decaprenyl diphosphate (MNXM1371339) + isopentenyl diphosphate (MNXM83)
Mass and charge balanced.
Compounds:
- diphosphate (MNXM11; chebi:33019), HO7P2, charge -3, SMILES [H]OP(=O)([O-])OP(=O)([O-])[O-]
- all-trans-undecaprenyl diphosphate (MNXM1364681; chebi:57995), C55H89O7P2, charge -3, SMILES CC(C)=CCC/C(C)=C/CC/C(C)=C/CC/C(C)=C/CC/C(C)=C/CC/C(C)=C/CC/C(C)=C/CC/C(C)=C/CC/C(C)=C/CC/C(C)=C/CC/C(C)=C/COP(=O)([O-])OP(=O)([O-])[O-]
- all-trans-decaprenyl diphosphate (MNXM1371339; chebi:60721), C50H81O7P2, charge -3, SMILES CC(C)=CCC/C(C)=C/CC/C(C)=C/CC/C(C)=C/CC/C(C)=C/CC/C(C)=C/CC/C(C)=C/CC/C(C)=C/CC/C(C)=C/CC/C(C)=C/COP(=O)([O-])OP(=O)([O-])[O-]
- isopentenyl diphosphate (MNXM83; chebi:128769), C5H9O7P2, charge -3, SMILES C=C(C)CCOP(=O)([O-])OP(=O)([O-])[O-]

The same reaction in each source database:
- ModelSEED: Isopentenyldiphosphate + all-trans-Decaprenyl diphosphate = PPi + H+ + all-trans-undecaprenyl diphosphate
- VMH: Isopentenyl diphosphate + all trans Decaprenyl diphosphate => Diphosphate + Undecaprenyl diphosphate

Names: DECAPCISTRANSFER-RXN; reac_277

Source identifiers: ModelSEED rxn30652, VMH UDPDPS
MetaNetX MNXR179324
